Pathway figure: mTOR Signaling Cascade
Paper: mTOR Inhibitors and Their Potential Role in Therapy in Leukemia and Other Haematologic Malignancies. David T. Teachey, et al. Br J Haematol. ;145(5):569-580. PMC2784662, Figure 1
Candidate Homo sapiens genes, from OCR of the figure and alias matching: RICTOR, PDK1, MTOR, PTEN, RHEB, EIF4E, ELF3

Caption: mTOR Signaling Cascade. mTOR regulates a number of key cellular processes in mammalian cells, including protein translation. mTOR can bind to GβL, Mlst8, PRAS40, and RAPTOR, forming the MTI sensitive complex, mTORC1.() In comparison, the components of mTORC2 include mTOR, GβL, mSIN1, RICTOR, and PROTOR/PRR5.() mTORC2, in concert with PDK1, activates AKT by phosphorylation. Activation of growth factor receptors, including IL-7R, IGF-1R, c-kit, and flt-3, via insulin, hormones, and growth factors, leads to activation of IRS-1. The activation of IRS-1 in turn leads to PI3K up-regulation. PI3K can also be activated by directly associating with the growth factor receptor at the cell membrane. Activated PI3K generates PIP3 which can recruit AKT to the cell membrane so that PDK1 and TORC2 can activate it.() The tumor suppressor PTEN negatively regulates PI3K by dephosphorylating its second messengers, i.e. PIP3.() Inactivating mutations of PTEN, which are found in many tumor types, leads to excess activation of AKT, mTOR, p70S6 kinase 1 (S6K1) and can increase sensitivity to mTOR inhibition.() Activated AKT then can phosphorylate TSC2, resulting in the inactivation of the TSC1:TSC2 complex, allowing for RHEB to activate mTORC1.() The main downstream targets of activated mTORC1 are S6K1 and the inhibitor of cap-dependent translation, 4E-BP-1.() The mTORC1 kinase phosphorylates S6K1. Phosphorylated- S6K1 induces TOP-translation and ribosomal biosynthesis as well as blocks apoptosis by phosphorylating the pro-apoptotic molecule BAD. In addition, P-S6K1 acts as a negative feedback mechanism for the mTOR pathway by down-regulating IRS-1.() mTORC1 regulates cap-dependent protein translation via phosphorylation of 4E-BP-1.() When hypophosphorylated, 4E-BP1 binds tightly to eIF-4E, blocking the association of eIF-4E with eIF-4G. This blocks the formation of the eIF-4F translation initiation complex which is necessary for cap-dependent translation. When 4E-BP1 is phosphorylated by mTORC1, it is released from eIF4E, thereby facilitating translational initiation of mRNAs for a number of key intracellular proteins, including c-MYC, cyclin D1, and ornithine decarboxylase.(). Cyclin D1 forms a complex with CDK4 (cyclin dependent kinase 4) which is required for activation via phosphorylation of Rb (retinoblastoma protein).() mTOR also facilitates the elimination of the cyclin dependent kinase inhibitor p27kip1 through interactions with p34cdc2, allowing cell cycle progression under the regulation of cyclin-dependent kinases, including cyclin-A.() Arrows represent activation; Lines with circles represent inhibition. mTOR = mammalian target of rapamycin; PI3K = phosphoinositide 3-kinase; IRS = insulin receptor substrates; PTEN = phosphatase and tensin homologue deleted on chromosome ten; TSC = tuberous sclerosis; Rheb = ras homologue enriched in brain; p34cdc2 = cyclin-dependent controlling kinase p34; p27kip1 = cyclin-dependent kinase inhibitor kip1; cdks = cyclin-dependent kinases; pRb = retinoblastoma protein; S6 = ribosomal protein S6; 4E-BP1: eIF-4E binding protein; eIF = eukaryotic initiation factors; GβL = G protein beta subunit-like; mTORC = mTOR complex; PIP2 = phosphatidylinositol bisphosphate; PIP3 = phosphatidylinositol triphosphate; PDK1 = pyruvate dehydrogenase kinase, isozyme 1; Mlst8 = mammalian lethal with sec-13; PRAS40 = proline-Rich Akt substrate of 40kDa; mSIN1 = mammalian stress-activated protein kinase-interaction protein 1; and, PROTOR/PRR5 = Protein observed with Rictor-1/Proline-rich protein 5; GF = growth factor. Colour schematic: Yellow = mTOR; grey = Other proteins that bind to mTOR to form mTORC1/2; orange = targets phosphorylated by mTOR; pink = other down-stream-effectors; green = up-stream signaling molecules; purple = growth factor and receptor; red = drug.
